Organism: Gloeobacter violaceus (strain ATCC 29082 / PCC 7421)

Sub-pathway: pyridoxine 5'-phosphate from D-erythrose 4-phosphate
Step 5 of 5: Pyridoxine 5'-phosphate synthase, gene pdxJ (gll0103), UniProt Q7NPF2, EC 2.6.99.2
  3-amino-2-oxopropyl phosphate + 1-deoxy-D-xylulose 5-phosphate = pyridoxine 5'-phosphate + phosphate + 2 H2O + H(+) [RHEA:15265]
  Location: Cytoplasm
  Evidence for the pathway: by sequence model

Pathway: pyridoxine 5'-phosphate biosynthesis (cofactor biosynthesis) in Gloeobacter violaceus (strain ATCC 29082 / PCC 7421).
